EC 3.2.1.4: cellulase (BRENDA) (part 10 of 49)
Reaction: endohydrolysis of (1->4)-beta-D-glucosidic linkages in cellulose, lichenin and cereal beta-D-glucans

Substrates and products (continued):
- carboxymethylcellulose + H2O -> ?; further papers [van den Brink 2013, Tong 1980, Moloney 1985, Shrestha 2015, Ganju 1990, Roy 1990, Saraihom 2016, Deep 2016, Huang 2017, Segato 2017, Ichikawa 2016, Loc 2016, Lin 2016, Rosseto 2016, Xiong 2017, Fusco 2018, Chahed 2018, Lee 2017, Kanchanadumkerng 2017, Zhou 2017, Lee 2018, You 2016, Younesi 2016, Ueda 2016, Bai 2016]
- carboxymethylcellulose + H2O -> ?; further papers [Ji 2017, Dotsenko 2016, Su 2017, Chen 2018a, Godoy 2018, Cheng 2016, Zhao 2021]
- carboxymethylcellulose + H2O -> ? (activity with carbomethylcellulose with approxomately 4 carboxymethyl groups per 10 anhydro-glucose units is about 3.5 times better than that with carbomethylcellulose with approximately 8 carboxymethyl groups); Brassica napus [Molhoj 2001]
- carboxymethylcellulose + H2O -> ? (best substrate); Bacillus mycoides, Bacillus mycoides S122C [Balasubramanian 2012]
- carboxymethylcellulose + H2O -> ? (catalytic domain of endoglucanase G); Fibrobacter succinogenes, Fibrobacter succinogenes S85 [Iyo 1996]
- carboxymethylcellulose + H2O -> ? (endoglucanase E1 exhibits higher activity; product: endoglucanase E2 produces glucose, cellobiose, cellotriose and higher oligosaccharides. The major end product produced by endoglucanase E1 is cellobiose and small amounts of glucose); Thermobifida fusca [Robson 1989]
- carboxymethylcellulose + H2O -> ? (high specific activity towards carboxymethylcellulose); Fervidobacterium nodosum Rt17-B1 [Zheng 2009]
- carboxymethylcellulose + H2O -> ? (hydrolyzed by cellulase I and III, no hydrolysis with cellulase II); Thermoascus aurantiacus [Shepherd 1988]
- carboxymethylcellulose + H2O -> ? (medium-viscosity substrate); Thermobifida fusca [Deng 2010]
- carboxymethylcellulose + H2O -> ? (product: endoglucanase 1b: cellotriose, 45%, cellotetraose, 31%, cellobiose, 17%, and cellopentaose, 8%. Endoglucanase 2: cellotriose, 50%, and cellotetraose, 30%); Acetivibrio thermocellus [Halliwell 1989]
- carboxymethylcellulose + H2O -> ? (product: glucose + cellobiose); Bacillus subtilis [Au 1987]
- carboxymethylcellulose + H2O -> ? (product: glucose + cellobiose + cellotriose + cellotetraose); Irpex lacteus [Kanda 1976]
- carboxymethylcellulose + H2O -> ? (product: mainly glucose with small amounts of cellobiose and cellotriose); Robillarda sp., Robillarda sp. Y-20 [Uziie 1987]
- carboxymethylcellulose + H2O -> ? (product: various cellooligosaccharides); Irpex lacteus [Kanda 1980]
- carboxymethylcellulose + H2O -> ? (soluble substrate); Bacillus subtilis, Bacillus subtilis JA18 [Wang 2009a]
- carboxymethylcellulose + H2O -> ? (the enzyme hydrolyzes mixed linked beta-(1-3)(1-4) substrates such as barley glucan and lichenan more strongly than carboxymethylcellulose); Thermotoga maritima [Rahman 2002]
- carboxymethylcellulose + H2O -> ? (the smallest product is a disaccharide); Acetivibrio thermocellus [Abdeev 2001]
- carboxymethylcellulose + H2O -> carboxymethyl glucose + cellobiose + cellotriose; Lysinibacillus sphaericus, Lysinibacillus sphaericus JS1 [Singh 2004]
- carboxymethylcellulose + H2O -> cellobiose + ?; Saccharolobus solfataricus, Saccharolobus solfataricus P2 [Huang 2005a]
- carboxymethylcellulose + H2O -> cellobiose + cello-oligomer; Saccharolobus solfataricus [Maurelli 2008]
- carboxymethylcellulose + H2O -> cellobiose + cellooligomers (endo-beta-1,4-glucanase activity. The enzyme shows cellulase and xylanase activity); Saccharolobus solfataricus [Maurelli 2008]
- carboxymethylcellulose + H2O -> cellobiose + cellotriose + cellotetraose; Cryptopygus antarcticus [Song 2017]
- carboxymethylcellulose + H2O -> cellobiose + cellotriose + cellotetraose + cellopentaose; Thermothelomyces thermophilus, Thermothelomyces thermophilus BJA [Phadtare 2017]
- carboxymethylcellulose + H2O -> D-glucose + ?; Epicoccum sp., Dothideomycetes sp., Bacillus subtilis, Bacillus subtilis 1AJ3 [Shrestha 2015, Ma 2020]
- carboxymethylcellulose + H2O -> short glucose oligomers + cellobiose + glucose; Gecarcoidea natalis, Gecarcoidea natalis Pocock 1888 [Allardyce 2008]
- carboxymethylpachyman + H2O -> ? (cellulase I); Thermoascus aurantiacus [Shepherd 1988]
- carob bean gum + H2O -> ?; Rasamsonia emersonii [Wang 2014]
- cello-oligosaccharide + H2O -> ? (insoluble cello-oligosaccharide average degree of polymerization 34 and soluble cello-oligosaccharides longer than cellotriose); Psacothea hilaris [Sugimura 2003]
- cellobiose + H2O -> 2 D-glucose; Gracilibacillus sp., Gracilibacillus sp. SK1, Trichoderma atroviride [Yu 2015, Huang 2017]
- cellobiose + H2O -> 2 D-glucose (product: 26% of the activity with carboxymethyl cellulose); Actinomyces sp. 40, Actinomyces sp. 40 Korean Native Goat 40 [Kim 2016a]
- cellobiose + H2O -> ?; Thermobifida fusca, Coptotermes formosanus, Cryptococcus sp. S-2 [Li 2008a, Zhang 2009, Thongekkaew 2008]
- cellobiose + H2O -> ? (25% of the activity with carboxymethyl cellulose); Ganoderma lucidum [Manavalan 2015]
- cellobiose + H2O -> ? (8.6% of the activity with carboxymethylcellulose); Bacillus amyloliquefaciens [Lee 2008]
- cellobiose + H2O -> ? (product: 9.8% of the activity with carboxymethyl cellulose); Aspergillus niger, Aspergillus niger HO [Rawat 2015]
- cellobioside + H2O -> ? (about 2% of the activity with barley beta-glucan); Orpinomyces joyonii [Ye 2001]
- cellodextrin + H2O -> ?; Komagataeibacter xylinus [Ito 2004]
- cellodextrin + H2O -> ? (cellulase A, B, and C); Pseudomonas fluorescens [Yamane 1970]
- celloheptaose + H2O -> ?; Robillarda sp., Robillarda sp. Y-20 [Uziie 1987]
- cellohexaitol + H2O -> ?; Acetivibrio thermocellus [Kitago 2007]
- cellohexaose + 5 H2O -> 6 D-glucose; uncultured bacterium [Zhou 2016]
- cellohexaose + H2O -> 2 cellotriose (product: + small amounts of cellobiose and cellotriose); Niallia circulans, Niallia circulans KSM-N257 [Hakamada 2002]
- cellohexaose + H2O -> ?; Ruminiclostridium josui, Aspergillus niger, Trichoderma viride, Robillarda sp., Robillarda sp. Y-20, Ruminococcus albus, Rhizopus arrhizus, Clostridium cellulovorans, Acetivibrio thermocellus, Pyrococcus furiosus [Fujino 1991, Lachke 1988, Yoshigi 1988, Uziie 1987, Okada 1975b, Okada 1976, Watanabe 1992, Murashima 2002, Arai 2006, Kitago 2007, Bauer 1999]
- cellohexaose + H2O -> ? (cellulase A, B, and C); Pseudomonas fluorescens [Yamane 1970]
- cellohexaose + H2O -> ? (product: cellobiose + cellotetraose); Dolabella auricularia, Bacillus cellulyticus K-12 [Anzai 1984, Lee 1999]
- cellohexaose + H2O -> ? (product: cellotriose + cellobiose + cellotetraose); Ruminiclostridium josui, Niallia circulans [Fujino 1989, Kim 1995]
- cellohexaose + H2O -> ? (product: cellotriose + cellobiose + cellotriose); Athelia rolfsii [Lachke 1988]
- cellohexaose + H2O -> ? (product: cellotriose + glucose + cellobiose + cellotetraose); Aspergillus niger [Okada 1985]
- cellohexaose + H2O -> ? (product: cellotriose is formed and then slowly degraded); Pisum sativum [MacLachlan 1988]
- cellohexaose + H2O -> ? (the enzyme hydrolyzes cellotetraose, cellopentaose, and cellohexaose at comparable rates); Thermochaetoides thermophila [Ganju 1990]
- cellohexaose + H2O -> cellobiose + cellotriose; Saccharolobus solfataricus, Saccharolobus solfataricus DSM 1617 [Huang 2005b]
- cellohexaose + H2O -> cellobiose + cellotriose + cellotetraose; Komagataeibacter xylinus, Bellamya chinensis laeta, Bellamya chinensis laeta UM-2014, Thermothelomyces thermophilus [Ito 2004, Ueda 2016, Berto 2019]
- cellohexaose + H2O -> cellobiose + cellotriose + cellotetraose + cellulose + cellopentaose (cellobiose is the main product); Irpex lacteus [Kanda 1980]
- cellohexaose + H2O -> cellotetraose + cellobiose; Cryptopygus antarcticus [Song 2017]
- cellohexaose + H2O -> cellotriose + cellobiose; Cellulomonas fimi [Saxena 2018]
- cellohexaose + H2O -> cellotriose + cellobiose + D-glucose; Euphausia pacifica [Tsuji 2012]
- cellohexaose + H2O -> cellotriose + cellotetraose + cellobiose (major product is cellotriose, minor products are cellobiose and cellotetraose); Lysobacter sp., Lysobacter sp. IB-9374 [Ogura 2006]
- cellohexaose + H2O -> D-glucose + ?; Gloeophyllum trabeum [Berto 2019]
- cellooligosaccharide + H2O -> ?; Thermobifida fusca, Populus tremula x Populus tremuloides [Rudsander 2008]
- cellooligosaccharide + H2O -> ? (insolvent cellooligosaccharide 33); Rhizopus arrhizus [Murashima 2002]
- cellooligosaccharides + H2O -> ? (random cleavage, slow reaction rates for cellooligosaccharides smaller than G5); Clostridium cellulovorans [Arai 2006]
- cellopentaose + 4 H2O -> 5 D-glucose; uncultured bacterium [Zhou 2016]
- cellopentaose + H2O -> ?; Ruminococcus albus, Ruminococcus albus F40, Pisum sativum, Aspergillus niger, Trichoderma viride, Robillarda sp., Robillarda sp. Y-20, Trichoderma koningii, Bacillus cellulyticus K-12, Komagataeibacter xylinus, Acetivibrio thermocellus, Rhizopus arrhizus, Clostridium cellulovorans, Xylella fastidiosa, Pyrococcus furiosus [Robson 1989, MacLachlan 1988, Lachke 1988, Okada 1988, Yoshigi 1988, Uziie 1987, Okada 1985, Wood 1978, Okada 1976, Lee 1999, Koo 1998, Watanabe 1992, Romaniec 1992, Murashima 2002, Arai 2006, Wulff 2006, Kitago 2007, Bauer 1999]
- cellopentaose + H2O -> ? (beta-configuration of the anomeric carbon atoms is retained); Trichoderma viride [Okada 1975b]
- cellopentaose + H2O -> ? (cellulase A, B, and C); Pseudomonas fluorescens [Yamane 1970]
- cellopentaose + H2O -> ? (enzyme form EGB and EGC); Acetivibrio thermocellus [Robson 1989]
- cellopentaose + H2O -> ? (hydrolyzed by endo-beta-1,4-glucanase component YEG1 and YEG2; product: cellobiose + cellotriose); Reticulitermes speratus [Watanabe 1997]
- cellopentaose + H2O -> ? (minimal length substrate); Neurospora crassa, Neurospora crassa DSM 1257 [Kadowaki 2015]
- cellopentaose + H2O -> ? (product: cellobiose + cellotriose); Ruminiclostridium josui, Niallia circulans, Niallia circulans F-2 [Fujino 1989, Fujino 1991, Kim 1995]
- cellopentaose + H2O -> ? (product: cellobiose + cellotriose + glucose); Athelia rolfsii [Lachke 1988]
- cellopentaose + H2O -> ? (product: cellotetraose + glucose); Dolabella auricularia [Anzai 1984]
- cellopentaose + H2O -> ? (the enzyme hydrolyzes cellotetraose, cellopentaose, and cellohexaose at comparable rates); Thermochaetoides thermophila [Ganju 1990]
- cellopentaose + H2O -> cellobiose + cellotriose; Niallia circulans, Niallia circulans KSM-N257, uncultured microorganism, Saccharolobus solfataricus, Saccharolobus solfataricus P2, Alicyclobacillus vulcanalis, Saccharolobus solfataricus DSM 1617, Thermothelomyces thermophilus [Hakamada 2002, Feng 2007, Huang 2005a, Boyce 2015, Huang 2005b, Berto 2019]
- cellopentaose + H2O -> cellobiose + cellotriose + cellotetraose + cellulose (cellobiose is the main product); Irpex lacteus [Kanda 1980]
- cellopentaose + H2O -> cellobiose + glucose; unidentified microorganism [Voget 2006]
- cellopentaose + H2O -> cellotetraose + glucose; Ruminiclostridium cellulolyticum [Belaich 2002]
- cellopentaose + H2O -> cellotriose + cellobiose; Cryptopygus antarcticus, Cellulomonas fimi, Cellulomonas fimi NBRC 15513, Cellulomonas fimi NCIMB 8980, Cellulomonas fimi NCTC 7547, Cellulomonas fimi ATCC 484, Cellulomonas fimi JCM 1341, Cellulomonas fimi DSM 20113 [Song 2017, Saxena 2018]
- cellopentaose + H2O -> cellotriose + cellobiose + D-glucose; Euphausia pacifica [Tsuji 2012]
- cellopentaose + H2O -> D-glucose + ?; Gloeophyllum trabeum [Berto 2019]
- cellopentaose -> cellohexaose + celloheptaose (transfer reaction); Robillarda sp. [Yoshigi 1988]
- cellopentaosyl sorbitol + H2O -> ? (cellulase A, B, and C); Pseudomonas fluorescens [Yamane 1970]
- cellotetraose + 3 H2O -> 4 D-glucose; uncultured bacterium [Zhou 2016]
- cellotetraose + H2O -> 2 cellobiose; Bacillus sp. (in: Bacteria), Ruminococcus albus, Bacillus sp. (in: Bacteria) No. 1139, Bacillus sp. (in: Bacteria) N-4, Ruminococcus albus F40, Ruminiclostridium josui, Pisum sativum, Aspergillus niger, Athelia rolfsii, Trichoderma viride, Robillarda sp., Robillarda sp. Y-20, Dolabella auricularia, Trichoderma koningii, Niallia circulans, Niallia circulans F-2, Reticulitermes speratus, Acetivibrio thermocellus, uncultured microorganism, Alicyclobacillus vulcanalis, Saccharolobus solfataricus, Saccharolobus solfataricus DSM 1617, Cryptopygus antarcticus, Cellulomonas fimi, Cellulomonas fimi NBRC 15513, Cellulomonas fimi NCIMB 8980, Cellulomonas fimi NCTC 7547, Cellulomonas fimi ATCC 484, Cellulomonas fimi JCM 1341, Cellulomonas fimi DSM 20113 [Robson 1989, Fujino 1989, MacLachlan 1988, Fujino 1991, Lachke 1988, Yoshigi 1988, Uziie 1987, Anzai 1984, Wood 1978, Okada 1976, Watanabe 1992, Kim 1995, Watanabe 1997, Romaniec 1992, Feng 2007, Boyce 2015, Huang 2005b, Song 2017, Saxena 2018]
- cellotetraose + H2O -> 2 cellobiose (cellulase A, B, and C); Pseudomonas fluorescens [Yamane 1970]
- cellotetraose + H2O -> 2 cellobiose (effectively hydrolyzed by endoglucanase E1, limited hydrolysis by endoglucanase E2); Thermobifida fusca [Robson 1989]
- cellotetraose + H2O -> 2 cellobiose (enzyme form EGB and EGC); Acetivibrio thermocellus [Robson 1989]
- cellotetraose + H2O -> 2 cellobiose (minimal substrate length, cellotriose and cellobiose are not hydrolyzed); Saccharolobus solfataricus, Saccharolobus solfataricus P2 [Huang 2005a]
- cellotetraose + H2O -> 2 cellobiose (product: + glucose + cellotriose); Aspergillus niger, Irpex lacteus, Komagataeibacter xylinus [Okada 1985, Kanda 1980, Kanda 1976, Koo 1998]
- cellotetraose + H2O -> 2 cellobiose (product: glucose, 15%, cellobiose, 64%, cellotriose, 14% and cellotetraose, 3.3%); Bacillus sp. (in: Bacteria), Bacillus sp. (in: Bacteria) No. 1139 [Fukumori 1985]

References:
[Shepherd 1988] Shepherd, M.G.; Cole, A.L.; Tong, C.C. Cellulases from Thermoascus aurantiacus (1988), Methods Enzymol., 160, 300-307.
[Halliwell 1989] Halliwell, G.; Halliwell, N. Cellulolytic enzyme components of the cellulase complex of Clostridium thermocellum (1989), Biochim. Biophys. Acta, 992, 223-229.
[Robson 1989] Robson, L.M.; Chambliss, G.H. Cellulases of bacterial origin (1989), Enzyme Microb. Technol., 11, 626-644.
[Fujino 1989] Fujino, T.; Sukhumavasi, J.; Sasaki, T.; Ohmiya, K.; Shimizu, S. Purification and properties of an endo-1,4-beta-glucanase from Clostridium josui (1989), J. Bacteriol., 171, 4076-4079.
[MacLachlan 1988] MacLachlan, G. beta-Glucanases from Pisum sativum (1988), Methods Enzymol., 160, 382-391.
[Fujino 1991] Fujino, T.; Ohmiya, K. Cloning of the celB gene encoding endo-1,4-beta-glucanase-2 from Clostridium josui in Escherichia coli and the properties of the translated product (1991), J. Ferment. Bioeng., 72, 422-425.
[Lachke 1988] Lachke, A.H.; Deshpande, M.V. Sclerotium rolfsii: status in cellulase research (1988), FEMS Microbiol. Rev., 54, 177-194.
[Okada 1988] Okada, G. Cellulase of Aspergillus niger (1988), Methods Enzymol., 160, 259-264.
[Yoshigi 1988] Yoshigi, N.; Taniguchi, H.; Sasaki, T. Purification and properties of a new endo-cellulase from Robillarda sp. Y-20 (1988), Agric. Biol. Chem., 52, 1389-1396.
[Au 1987] Au, K.S.; Chan, K.Y. Purification and properties of the endo-1,4-beta-glucanase from Bacillus subtilis (1987), J. Gen. Microbiol., 133, 2155-2162.
[Uziie 1987] Uziie, M.; Sasaki, T. Purification and properties of cellulase enzymes from Robillarda sp. Y-20 (1987), Enzyme Microb. Technol., 9, 459-465.
[Iyo 1996] Iyo, A.H.; Forsberg, C.W. Endoglucanase from Fibrobacter succinogenes S85 belongs to a class of enzymes characterized by a basic C-terminal domain (1996), Can. J. Microbiol., 42, 934-943.
[Okada 1985] Okada, G. Purification and properties of a cellulase from Aspergillus niger (1985), Agric. Biol. Chem., 49, 1257-1265.
[Fukumori 1985] Fukumori, F.; Kudo, T.; Horikoshi, K. Purification and properties of a cellulase from alkalophilic Bacillus sp. No. 1139 (1985), J. Gen. Microbiol., 131, 3339-3345.
[Anzai 1984] Anzai, H.; Nisizawa, K.; Matsuda, K. Purification and characterization of a cellulase from Dolabella auricularia (1984), J. Biochem., 96, 1381-1390.
[Kanda 1980] Kanda, T.; Wakabayashi, K.; Nisizawa, K. Purification and properties of a lower-molecular-weight endo-cellulase from Irpex lacteus (Polyporus tulipiferae) (1980), J. Biochem., 87, 1625-1634.
[Wood 1978] Wood, T.M.; McCrae, S.I. The cellulase of Trichoderma koningii. Purification and properties of some endoglucanase components with special reference to their action on cellulose when acting alone and in synergism with the cellobiohydrolase (1978), Biochem. J., 171, 61-72.
[Okada 1975b] Okada, G.; Nisizawa, K. Enzymatic studies on a cellulase system of Trichoderma viride. III. Transglycosylation properties of two cellulase components of random type (1975), J. Biochem., 78, 297-306.
[Okada 1976] Okada, G. Enzymatic studies on a cellulase system of Trichoderma viride. IV. Purification and properties of a less-random type cellulase (1976), J. Biochem., 80, 913-922.
[Kanda 1976] Kanda, T.; Wakabayashi, K.; Nisizawa, K. Purification and properties of an endo-cellulase of avicelase type from Irpex lacteus (Polyporus tulipiferae) (1976), J. Biochem., 79, 977-988.
[Yamane 1970] Yamane, K.; Suzuki, H.; Nisizawa, K. Purification and properties of extracellular and cell-bound cellulase components of Pseudomonas fluorescens var. cellulosa (1970), J. Biochem., 67, 19-35.
[Lee 1999] Lee, T.K.; Kim, C.H. Molecular cloning and expression of an endo-beta-1,4-D-glucanase I (avicelase I) gene from Bacillus cellulolyticus K-12 and characterization of the recombinant enzyme (1999), Appl. Biochem. Biotechnol., 80, 121-125.
[Koo 1998] Koo, H.M.; Song, S.H.; Pyun, Y.R.; Kim, Y.S. Expression and characterization of CMCax having beta-1,4-endoglucanase activity fom Acetobacter xylinum (1998), J. Biochem. Mol. Biol., 31, 53-57.
[Watanabe 1992] Watanabe, Y.; Moriyama, R.; Matsuda, T.; Shimizu, S.; Ohmiya, K. Purification and properties of the endo-1,4-beta-glucanase III from Ruminococcus albus (1992), J. Ferment. Bioeng., 73, 54-57.
[Kim 1995] Kim, C.H. Characterization and substrate specificity of an endo-beta-1,4-D-glucanase I (avicelase I) from an extracellular multienzyme complex of Bacillus circulans (1995), Appl. Environ. Microbiol., 61, 959-965.
[Watanabe 1997] Watanabe, H.; Nakamura, M.; Tokuda, G.; Yamaoka, I.; Scrivener, A.M.; Noda, H. Site of secretion and properties of endogenous endo-beta-1,4-glucanase components from Reticulitermes speratus (Kolbe), a Japanese subterranean termite (1997), Insect Biochem. Mol. Biol., 27, 305-313.
[Romaniec 1992] Romaniec, M.P.M.; Fauth, U.; Kobayashi, T.; Huskisson, N.S.; Barker, P.J.; Demain, A.L. Purification and characterization of a new endoglucanase from Clostridium thermocellum (1992), Biochem. J., 283, 69-73.
[Abdeev 2001] Abdeev, R.M.; Goldenkova, I.V.; Musiychuk, K.A.; Piruzian, E.S. Exploring the properties of thermostable Clostridium thermocellum cellulase CelE for the purpose of its expression in plants (2001), Biochemistry, 66, 808-813.
[Hakamada 2002] Hakamada, Y.; Endo, K.; Takizawa, S.; Kobayashi, T.; Shirai, T.; Yamane, T.; Ito, S. Enzymatic properties, crystallization, and deduced amino acid sequence of an alkaline endoglucanase from Bacillus circulans (2002), Biochim. Biophys. Acta, 1570, 174-180.
[Murashima 2002] Murashima, K.; Nishimura, T.; Nakamura, Y.; Koga, J.; Moriya, T.; Sumida, N.; Yaguchi, T.; Kono, T. Purification and characterization of new endo-1,4-beta-D-glucanases from Rhizopus oryzae (2002), Enzyme Microb. Technol., 30, 319-326.
[Sugimura 2003] Sugimura, M.; Watanabe, H.; Lo, N.; Saito, H. Purification, characterization, cDNA cloning and nucleotide sequencing of a cellulase from the yellow-spotted longicorn beetle, Psacothea hilaris (2003), Eur. J. Biochem., 270, 3455-3460.
[Ye 2001] Ye, X.Y.; Ng, T.B.; Cheng, K.J. Purification and characterization of a cellulase from the ruminal fungus Orpinomyces joyonii cloned in Escherichia coli (2001), Int. J. Biochem. Cell Biol., 33, 87-94.
[Rahman 2002] Rahman, M.; Bhuiyan, S.H.; Nirasawa, S.; Kitaoka, M.; Hayashi, K. Characterization of an endo-beta-1,4-glucanase of Thermotoga maritima expressed in Escherichia coli (2002), J. Appl. Glycosci., 49, 487-495.
[Belaich 2002] Belaich, A.; Parsiegla, G.; Gal, L.; Villard, C.; Haser, R.; Belaich, J.P. Cel9M, a new family 9 cellulase of the Clostridium cellulolyticum cellulosome (2002), J. Bacteriol., 184, 1378-1384.
[Singh 2004] Singh, J.; Batra, N.; Sobti, R.C. Purification and characterisation of alkaline cellulase produced by a novel isolate, Bacillus sphaericus JS1 (2004), J. Ind. Microbiol. Biotechnol., 31, 51-56.
[Molhoj 2001] Molhoj, M.; Ulvskov, P.; Dal Degan, F. Characterization of a functional soluble form of a Brassica napus membrane-anchored endo-1,4-beta-glucanase heterologously expressed in Pichia pastoris (2001), Plant Physiol., 127, 674-684.
[Ito 2004] Ito, F.; Amano, Y.; Nozaki, K.; Saxena, I.M.; Brown, M.R.; Kanda, T. Hydrolysis of water-soluble and water-insoluble cellulosic substrates by endo-beta-1,4-glucanase from Acetobacter xylinum (2004), J. Appl. Glycosci., 51, 297-301.
[Arai 2006] Arai, T.; Kosugi, A.; Chan, H.; Koukiekolo, R.; Yukawa, H.; Inui, M.; Doi, R.H. Properties of cellulosomal family 9 cellulases from Clostridium cellulovorans (2006), Appl. Microbiol. Biotechnol., 71, 654-660.
[Feng 2007] Feng, Y.; Duan, C.J.; Pang, H.; Mo, X.C.; Wu, C.F.; Yu, Y.; Hu, Y.L.; Wei, J.; Tang, J.L.; Feng, J.X. Cloning and identification of novel cellulase genes from uncultured microorganisms in rabbit cecum and characterization of the expressed cellulases (2007), Appl. Microbiol. Biotechnol., 75, 319-328.
[Lee 2008] Lee, Y.J.; Kim, B.K.; Lee, B.H.; Jo, K.I.; Lee, N.K.; Chung, C.H.; Lee, Y.C.; Lee, J.W. Purification and characterization of cellulase produced by Bacillus amyoliquefaciens DL-3 utilizing rice hull (2008), Biores. Technol., 99, 378-386.
[Ogura 2006] Ogura, J.; Toyoda, A.; Kurosawa, T.; Chong, A.L.; Chohnan, S.; Masaki, T. Purification, characterization, and gene analysis of cellulase (Cel8A) from Lysobacter sp. IB-9374 (2006), Biosci. Biotechnol. Biochem., 70, 2420-2428.
[Wulff 2006] Wulff, N.A.; Carrer, H.; Pascholati, S.F. Expression and purification of cellulase Xf818 from Xylella fastidiosa in Escherichia coli (2006), Curr. Microbiol., 53, 198-203.
[Kitago 2007] Kitago, Y.; Karita, S.; Watanabe, N.; Kamiya, M.; Aizawa, T.; Sakka, K.; Tanaka, I. Crystal structure of Cel44A, a glycoside hydrolase family 44 endoglucanase from Clostridium thermocellum (2007), J. Biol. Chem., 282, 35703-35711.
[Voget 2006] Voget, S.; Steele, H.L.; Streit, W.R. Characterization of a metagenome-derived halotolerant cellulase (2006), J. Biotechnol., 126, 26-36.
[Zheng 2009] Zheng, B.; Yang, W.; Wang, Y.; Feng, Y.; Lou, Z. Crystallization and preliminary crystallographic analysis of thermophilic cellulase from Fervidobacterium nodosum Rt17-B1 (2009), Acta Crystallogr. Sect. F, 65, 219-222.
[Rudsander 2008] Rudsander, U.J.; Sandstrom, C.; Piens, K.; Master, E.R.; Wilson, D.B.; Brumer Iii, H.; Kenne, L.; Teeri, T.T. Comparative NMR analysis of cellooligosaccharide hydrolysis by GH9 bacterial and plant endo-1,4-beta-glucanases (2008), Biochemistry, 47, 5235-5241.
[Wang 2009a] Wang, Y.; Yuan, H.; Wang, J.; Yu, Z. Truncation of the cellulose binding domain improved thermal stability of endo-beta-1,4-glucanase from Bacillus subtilis JA18 (2009), Biores. Technol., 100, 345-349.
[Li 2008a] Li, Y.; Wilson, D.B. Chitin binding by Thermobifida fusca cellulase catalytic domains (2008), Biotechnol. Bioeng., 100, 644-652.
[Maurelli 2008] Maurelli, L.; Giovane, A.; Esposito, A.; Moracci, M.; Fiume, I.; Rossi, M.; Morana, A. Evidence that the xylanase activity from Sulfolobus solfataricus Oalpha is encoded by the endoglucanase precursor gene (sso1354) and characterization of the associated cellulase activity (2008), Extremophiles, 12, 689-700.
[Zhang 2009] Zhang, D.; Lax, A.R.; Raina, A.K.; Bland, J.M. Differential cellulolytic activity of native-form and C-terminal tagged-form cellulase derived from coptotermes formosanus and expressed in E. coli (2009), Insect Biochem. Mol. Biol., 39, 516-522.
[Allardyce 2008] Allardyce, B.J.; Linton, S.M. Purification and characterisation of endo-beta-1,4-glucanase and laminarinase enzymes from the gecarcinid land crab Gecarcoidea natalis and the aquatic crayfish Cherax destructor (2008), J. Exp. Biol., 211, 2275-2287.
[Thongekkaew 2008] Thongekkaew, J.; Ikeda, H.; Masaki, K.; Iefuji, H. An acidic and thermostable carboxymethyl cellulase from the yeast Cryptococcus sp. S-2: purification, characterization and improvement of its recombinant enzyme production by high cell-density fermentation of Pichia pastoris (2008), Protein Expr. Purif., 60, 140-146.
[Deng 2010] Deng, Y.; Fong, S.S. Influence of culture aeration on the cellulase activity of Thermobifida fusca (2010), Appl. Microbiol. Biotechnol., 85, 965-974.
[Bauer 1999] Bauer, M.W.; Driskill, L.E.; Callen, W.; Snead, M.A.; Mathur, E.J.; Kelly, R.M. An endoglucanase, EglA, from the hyperthermophilic archaeon Pyrococcus furiosus hydrolyzes beta-1,4 bonds in mixed-linkage (1-->3),(1-->4)-beta-D-glucans and cellulose (1999), J. Bacteriol., 181, 284-290.
[Huang 2005a] Huang, Y.; Krauss, G.; Cottaz, S.; Driguez, H.; Lipps, G. A highly acid-stable and thermostable endo-beta-glucanase from the thermoacidophilic archaeon Sulfolobus solfataricus (2005), Biochem. J., 385, 581-588.
[Balasubramanian 2012] Balasubramanian, N.; Toubarro, D.; Teixeira, M.; Simos, N. Purification and biochemical characterization of a novel thermo-stable carboxymethyl cellulase from Azorean isolate Bacillus mycoides S122C (2012), Appl. Biochem. Biotechnol., 168, 2191-2204.
[Wang 2014] Wang, K.; Luo, H.; Bai, Y.; Shi, P.; Huang, H.; Xue, X.; Yao, B. A thermophilic endo-1,4-beta-glucanase from Talaromyces emersonii CBS394.64 with broad substrate specificity and great application potentials (2014), Appl. Microbiol. Biotechnol., 98, 7051-7060.
[Tsuji 2012] Tsuji, A.; Sato, S.; Kondo, A.; Tominaga, K.; Yuasa, K. Purification and characterization of cellulase from North Pacific krill (Euphausia pacifica). Analysis of cleavage specificity of the enzyme (2012), Comp. Biochem. Physiol. B, 163, 324-333.
[Rawat 2015] Rawat, R.; Kumar, S.; Chadha, B.S.; Kumar, D.; Oberoi, H.S. An acidothermophilic functionally active novel GH12 family endoglucanase from Aspergillus niger HO: purification, characterization and molecular interaction studies (2015), Antonie Van Leeuwenhoek, 107, 103-117.
[Boyce 2015] Boyce, A.; Walsh, G. Characterisation of a novel thermostable endoglucanase from Alicyclobacillus vulcanalis of potential application in bioethanol production (2015), Appl. Microbiol. Biotechnol., 99, 7515-7525.
[Kim 2016a] Kim, S.C.; Kang, S.H.; Choi, E.Y.; Hong, Y.H.; Bok, J.D.; Kim, J.Y.; Lee, S.S.; Choi, Y.J.; Choi, I.S.; Cho, K.K. Cloning and characterization of an endoglucanase gene from Actinomyces sp. Korean Native Goat 40 (2016), Asian-Australas. J. Anim. Sci., 29, 126-133.
[Yu 2015] Yu, H.; Li, X. Alkali-stable cellulase from a halophilic isolate, Gracilibacillus sp. SK1 and its application in lignocellulosic saccharification for ethanol production (2015), Biomass Bioenergy, 81, 19-25.
[Zhou 2016] Zhou, Y.; Wang, X.; Wei, W.; Xu, J.; Wang, W.; Xie, Z.; Zhang, Z.; Jiang, H.; Wang, Q.; Wei, C. A novel efficient beta-glucanase from a paddy soil microbial metagenome with versatile activities (2016), Biotechnol. Biofuels, 9, 36.
[Manavalan 2015] Manavalan, T.; Manavalan, A.; Thangavelu, K.P.; Heese, K. Characterization of a novel endoglucanase from Ganoderma lucidum (2015), J. Basic Microbiol., 55, 761-771.
[Kadowaki 2015] Kadowaki, M.A.; Camilo, C.M.; Muniz, A.B.; Polikarpov, I. Functional characterization and low-resolution structure of an endoglucanase Cel45A from the filamentous fungus Neurospora crassa OR74A: thermostable enzyme with high activity toward lichenan and beta-glucan (2015), Mol. Biotechnol., 57, 574-588.
[van den Brink 2013] van den Brink, J.; van Muiswinkel, G.C.; Theelen, B.; Hinz, S.W.; de Vries, R.P. Efficient plant biomass degradation by thermophilic fungus Myceliophthora heterothallica (2013), Appl. Environ. Microbiol., 79, 1316-1324.
[Tong 1980] Tong, C.C.; Cole, A.L.; Shepherd, M.G. Purification and properties of the cellulases from the thermophilic fungus Thermoascus aurantiacus (1980), Biochem. J., 191, 83-94.
[Moloney 1985] Moloney, A. P.; McCrae, S. I.; Wood, T. M.; Coughlan, M. P. Isolation and characterization of 1,4-beta-D-glucan glucanohydrolases of Talaromyces emersonii (1985), Biochem. J., 225, 365-374.
[Shrestha 2015] Shrestha, P.; Ibanez, A.B.; Bauer, S.; Glassman, S.I.; Szaro, T.M.; Bruns, T.D.; Taylor, J,W. Fungi isolated from Miscanthus and sugarcane: biomass conversion, fungal enzymes, and hydrolysis of plant cell wall polymers (2015), Biotechnol. Biofuels, 8, 38.
[Ganju 1990] Ganju, R. K.; S. K. Murthy; P. J., Vithayathil Purification and functional characteristics of an endocellulase from Chaetomium thermophile var. coprophile (1990), Carbohydr. Res., 197, 245-255.
[Roy 1990] Roy, S. K.; S. K. Dey; S. K. Raha; Chakrabarty, S.L. Purification and properties of an extracellular endoglucanase from Myceliophthora thermophila D-14 (ATCC 48104) (1990), J. Gen. Microbiol., 136, 1967-1971.
[Huang 2005b] Huang, Y.; Krauss, G.; Cottaz, S.; Driguez, H.; Lipps, G. A highly acid-stable and thermostable endo-beta-glucanase from the thermoacidophilic archaeon Sulfolobus solfataricus (2005), Biochem. J., 15, 581-588 .
[Saraihom 2016] Saraihom, S.; Kobayashi, D.; Lotrakul, P.; Prasongsuk, S.; Eveleigh, D.; Punnapayak, H. First report of a tropical Lysobacter enzymogenes producing bifunctional endoglucanase activity towards carboxymethylcellulose and chitosan (2016), Ann. Microbiol., 66, 907-919 .
[Deep 2016] Deep, K.; Poddar, A.; Das, S. Cloning, overexpression, and characterization of halostable, solvent-tolerant novel beta-endoglucanase from a marine bacterium Photobacterium panuliri LBS5T (DSM 27646T) (2016), Appl. Biochem. Biotechnol., 178, 695-709 .
[Huang 2017] Huang, X.M.; Li, Q.Q.; Chen, X.L.; Fan, J.X.; Xu, X.H.; Sun, X.D.; Li, D.Y.; Zhao, H.X. Expression and characteristics of an endoglucanase from Trichoderma atroviride (TaEGII) in Saccharomyces cerevisiae (2017), Appl. Biochem. Biotechnol., 182, 1158-1170 .
[Segato 2017] Segato, F.; Dias, B.; Berto, G.L.; de Oliveira, D.M.; De Souza, F.H.M.; Citadini, A.P.; Murakami, M.T.; Damasio, A.R.L.; Squina, F.M.; Polikarpov, I. Cloning, heterologous expression and biochemical characterization of a non-specific endoglucanase family 12 from Aspergillus terreus NIH2624 (2017), Biochim. Biophys. Acta, 1865, 395-403 .
[Ichikawa 2016] Ichikawa, S.; Yoshida, M.; Karita, S.; Kondo, M.; Goto, M. Carbohydrate-binding modules influence substrate specificity of an endoglucanase from Clostridium thermocellum (2016), Biosci. Biotechnol. Biochem., 80, 188-192 .
[Loc 2016] Loc, N.; Ngoc, L.; Quang, H.; Huy, N.; Luong, N. Cloning and expression of two genes coding endo-beta-1,4-glucanases from Trichoderma asperellum PQ34 in Pichia pastoris (2016), Chem. Papers, 70, 284-293 .
[Lin 2016] Lin, L.; Fu, C.; Huang, W. Improving the activity of the endoglucanase, Cel8M from Escherichia coli by error-prone PCR (2016), Enzyme Microb. Technol., 86, 52-58 .
[Rosseto 2016] Rosseto, F.R.; Manzine, L.R.; de Oliveira Neto, M.; Polikarpov, I. Biophysical and biochemical studies of a major endoglucanase secreted by Xanthomonas campestris pv. campestris (2016), Enzyme Microb. Technol., 91, 1-7 .
[Xiong 2017] Xiong, W.; Yang, J.K.; Chen, F.Y.; Han, Z.G. The catalytic domain of Penicillium crustosum endoglucanase EGL1 has cellulose-binding capacity and cellulolytic activity (2017), Enzyme Microb. Technol., 97, 71-81 .
[Fusco 2018] Fusco, F.A.; Ronca, R.; Fiorentino, G.; Pedone, E.; Contursi, P.; Bartolucci, S.; Limauro, D. Biochemical characterization of a thermostable endomannanase/endoglucanase from Dictyoglomus turgidum (2018), Extremophiles, 22, 131-140 .
[Phadtare 2017] Phadtare, P.; Joshi, S.; Satyanarayana, T. Recombinant thermo-alkali-stable endoglucanase of Myceliopthora thermophila BJA (rMt-egl) Biochemical characteristics and applicability in enzymatic saccharification of agro-residues (2017), Int. J. Biol. Macromol., 104, 107-116 .
[Chahed 2018] Chahed, H.; Boumaiza, M.; Ezzine, A.; Marzouki, M.N. Heterologous expression and biochemical characterization of a novel thermostable Sclerotinia sclerotiorum GH45 endoglucanase in Pichia pastoris (2018), Int. J. Biol. Macromol., 106, 629-635 .
[Song 2017] Song, J.M.; Hong, S.K.; An, Y.J.; Kang, M.H.; Hong, K.H.; Lee, Y.H.; Cha, S.S. Genetic and structural characterization of a thermo-tolerant, cold-active, and acidic endo-beta-1,4-glucanase from Antarctic springtail, Cryptopygus antarcticus (2017), J. Agric. Food Chem., 65, 1630-1640 .
[Lee 2017] Lee, J.; Seo, G.; An, S.; Kim, H. A cold-active acidophilic endoglucanase of Paenibacillus sp. Y2 isolated from soil in an alpine region (2017), J. Appl. Biol. Chem., 60, 257-263 .
[Kanchanadumkerng 2017] Kanchanadumkerng, P.; Sakka, M.; Sakka, K.; Wiwat, C. Characterization of endoglucanase from Paenibacillus sp. M33, a novel isolate from a freshwater swamp forest (2017), J. Basic Microbiol., 57, 121-131 .
[Zhou 2017] Zhou, Q.; Ji, P.; Zhang, J.; Li, X.; Han, C. Characterization of a novel thermostable GH45 endoglucanase from Chaetomium thermophilum and its biodegradation of pectin (2017), J. Biosci. Bioeng., 124, 271-276 .
[Lee 2018] Lee, J.P.; Kim, Y.A.; Kim, S.K.; Kim, H. Characterization of a multimodular endo-beta-1,4-glucanase (Cel9K) from Paenibacillus sp. X4 with a potential additive for saccharification (2018), J. Microbiol. Biotechnol., 28, 588-596 .
[You 2016] You, S.; He, Y.; Zhu, B.; Wang, B.; Li, D.; Peng, R.; Yao, Q. Expression, purification, biochemical characterization and structural modeling of an endo-beta-1,4-glucanase from Stachybotrys chartarum in Pichia pastoris (2016), J. Pure Appl. Microbiol., 10, 1-10 .
[Younesi 2016] Younesi, F.; Pazhang, M.; Najavand, S.; Rahimizadeh, P.; Akbarian, M.; Mohammadian, M.; Khajeh, K. Deleting the Ig-like domain of Alicyclobacillus acidocaldarius endoglucanase Cel9A causes a simultaneous increase in the activity and stability (2016), Mol. Biotechnol., 58, 12-21 .
[Ueda 2016] Ueda, M.; Maruyama, T.; Kawasaki, K.; Nakazawa, M.; Sakaguchi, M. Purification, characterization, and gene cloning of a cold-adapted endo-1,4-beta-glucanase from Bellamya chinensis laeta (2016), Mol. Biotechnol., 58, 241-250 .
[Bai 2016] Bai, X.; Yuan, X.; Wen, A.; Li, J.; Bai, Y.; Shao, T. Cloning, expression and characterization of a cold-adapted endo-1, 4-beta-glucanase from Citrobacter farmeri A1, a symbiotic bacterium of Reticulitermes labralis (2016), PeerJ, 2016, e2679 .
[Ji 2017] Ji, R.; Ye, W.; Chen, H.; Zeng, J.; Li, H.; Yu, H.; Li, J.; Lou, Y. A salivary endo-beta-1,4-glucanase acts as an effector that enables the brown planthopper to feed on rice (2017), Plant Physiol., 173, 1920-1932 .
[Dotsenko 2016] Dotsenko, A.; Gusakov, A.; Rozhkova, A.; Sinitsyna, O.; Nemashkalov, V.; Sinitsyn, A. Effect of N-linked glycosylation on the activity and other properties of recombinant endoglucanase IIa (Cel5A) from Penicillium verruculosum (2016), Protein Eng. Des. Sel., 29, 495-501 .
[Su 2017] Su, X.; Geng, X.; Fu, M.; Wu, Y.; Yin, L.; Zhao, F.; Chen, W. High-level expression and purification of a molluskan endoglucanase from Ampullaria crossean in Pichia pastoris (2017), Protein Expr. Purif., 139, 8-13 .
[Chen 2018a] Chen, X.; Li, W.; Ji, P.; Zhao, Y.; Hua, C.; Han, C. Engineering the conserved and noncatalytic residues of a thermostable beta-1,4-endoglucanase to improve specific activity and thermostability (2018), Sci. Rep., 8, 2954 .
[Godoy 2018] Godoy, A.S.; Pereira, C.S.; Ramia, M.P.; Silveira, R.L.; Camilo, C.M.; Kadowaki, M.A.; Lange, L.; Busk, P.K.; Nascimento, A.S.; Skaf, M.S.; Polikarpov, I. Structure, computational and biochemical analysis of PcCel45A endoglucanase from Phanerochaete chrysosporium and catalytic mechanisms of GH45 subfamily C members (2018), Sci. Rep., 8, 3678 .
[Cheng 2016] Cheng, J.; Huang, S.; Jiang, H.; Zhang, Y.; Li, L.; Wang, J.; Fan, C. Isolation and characterization of a non-specific endoglucanase from a metagenomic library of goat rumen (2016), World J. Microbiol. Biotechnol., 32, 1-8 .
[Saxena 2018] Saxena, H.; Hsu, B.; de Asis, M.; Zierke, M.; Sim, L.; Withers, S.G.; Wakarchuk, W. Characterization of a thermostable endoglucanase from Cellulomonas fimi ATCC484 (2018), Biochem. Cell Biol., 96, 68-76 .
[Berto 2019] Berto, G.L.; Velasco, J.; Tasso Cabos Ribeiro, C.; Zanphorlin, L.M.; Noronha Domingues, M.; Tyago Murakami, M.; Polikarpov, I.; de Oliveira, L.C.; Ferraz, A.; Segato, F. Functional characterization and comparative analysis of two heterologous endoglucanases from diverging subfamilies of glycosyl hydrolase family 45 (2019), Enzyme Microb. Technol., 120, 23-35 .
[Ma 2020] Ma, L.; Aizhan, R.; Wang, X.; Yi, Y.; Shan, Y.; Liu, B.; Zhou, Y.; Lue, X. Cloning and characterization of low-temperature adapted GH5-CBM3 endo-cellulase from Bacillus subtilis 1AJ3 and their application in the saccharification of switchgrass and coffee grounds (2020), AMB Express, 10, 42.
[Zhao 2021] Zhao, X.; Liu, L.; Deng, Z.; Liu, S.; Yun, J.; Xiao, X.; Li, H. Screening, cloning, enzymatic properties of a novel thermostable cellulase enzyme, and its potential application on water hyacinth utilization (2021), Int. Microbiol., 24, 337-349.